Flow chart of Kappa opioid receptor agonist action for attenuates brain injury induced by CPB
κ-opioid receptor agonist U50488H attenuates postoperative cognitive dysfunction of cardiopulmonary bypass rats through the PI3K/AKT/Nrf2/HO-1 pathway. Jianing Fan, et al. Mol Med Rep. 2021 Apr;23(4):293. PMC7931006, F6

Flow chart of Kappa opioid receptor agonist action for attenuates brain injury induced by CPB. KOR agonists can reduce brain damage of CPB rat, which is related to the activation of PI3K/AKT signaling pathway, to further activate Nrf2/HO-1, thus inhibiting oxidative stress injury. KOR, κ-opioid receptor; CPB, cardiopulmonary bypass; Nrf2, nuclear factor erythroid 2-related factor 2; HO-1, heme oxygenase 1; p-, phosphorylated.

Candidate Homo sapiens genes, from OCR of the figure and alias matching: SMR3B, PIK3CA, PIK3CB, PIK3CD, PIK3CG, PIK3R3, PIK3R4, PIK3R5, PIK3R6, PIK3R1, PIK3R2, HMOX1, AKT1, AKT2, AKT3, GABPA, NFE2L2
